Reaction: H(+) (MNXM1) [side 1] + ADP (MNXM40333) [side 1] + Microginin 690 (MNXM62113) [side 1] + phosphate (MNXM9) [side 1] = ATP (MNXM3) [side 1] + Microginin 690 (MNXM62113) [side 2] + H2O (WATER) [side 1]
Mass and charge balanced. Transport between compartments.

The same reaction in each source database:
- ModelSEED: H2O [inside] + ATP [inside] + microginin 690 [outside] = ADP [inside] + Phosphate [inside] + H+ [inside] + microginin 690 [inside]

Names: oligopeptide-transporting ATPase; 3.6.3.23-RXN.ce.metaexp.CPD-10380_CPD-10380; ATP phosphohydrolase (oligopeptide-importing); oligopeptide permease
EC numbers: 3.6.3.23 (Transferred entry: 7.4.2.6)
Source identifiers: ModelSEED rxn18603
MetaNetX MNXR174916
